Richards2016 - Genome-scale metabolic reconstruction of Methanococcus maripaludis (iMR539) (BioModels BIOMD0000001099): Inorganic Sulfur Assimilation
Organism: Methanococcus maripaludis
1 reaction.

1. Adenosine 3',5'-bisphosphate 3'(2')-phosphohydrolase, EC 3.1.3.7
   H2O + Adenosine 3-5-bisphosphate => H+ + Phosphate + AMP  (cytosol)